(Z,S)-jasmololone + (1R,3R)-chrysanthemoyl-CoA = jasmolin I + CoA
Rhea reaction RHEA:60752

Left side:
- (Z,S)-jasmololone [(Z,S)-jasmolone]: CHEBI:143951; formula C11H16O2, charge 0; SMILES CC/C=C\CC1=C(C)[C@@H](O)CC1=O
- (1R,3R)-chrysanthemoyl-CoA [(R,R)-chrysanthemoyl-CoA(4−)]: CHEBI:143950; formula C31H46N7O17P3S, charge -4; SMILES CC(C)=C[C@@H]1[C@@H](C(=O)SCCNC(=O)CCNC(=O)[C@H](O)C(C)(C)COP(=O)([O-])OP(=O)([O-])OC[C@H]2O[C@@H](n3cnc4c(N)ncnc43)[C@H](O)[C@@H]2OP(=O)([O-])[O-])C1(C)C
Right side:
- jasmolin I: CHEBI:39113; formula C21H30O3, charge 0; SMILES CC/C=C\CC1=C(C)[C@@H](OC(=O)[C@@H]2[C@@H](C=C(C)C)C2(C)C)CC1=O
- CoA [coenzyme A(4−)]: CHEBI:57287; formula C21H32N7O16P3S, charge -4; SMILES CC(C)(COP(=O)([O-])OP(=O)([O-])OC[C@H]1O[C@@H](n2cnc3c(N)ncnc32)[C@H](O)[C@@H]1OP(=O)([O-])[O-])[C@@H](O)C(=O)NCCC(=O)NCCS
Reaction SMILES (left to right): CC/C=C\CC1=C(C)[C@@H](O)CC1=O.CC(C)=C[C@@H]1[C@@H](C(=O)SCCNC(=O)CCNC(=O)[C@H](O)C(C)(C)COP(=O)([O-])OP(=O)([O-])OC[C@H]2O[C@@H](N3C=NC4=C3N=CN=C4N)[C@H](O)[C@@H]2OP(=O)([O-])[O-])C1(C)C>>CC/C=C\CC1=C(C)[C@@H](OC(=O)[C@@H]2[C@@H](C=C(C)C)C2(C)C)CC1=O.CC(C)(COP(=O)([O-])OP(=O)([O-])OC[C@H]1O[C@@H](N2C=NC3=C2N=CN=C3N)[C@H](O)[C@@H]1OP(=O)([O-])[O-])[C@@H](O)C(=O)NCCC(=O)NCCS
Status: approved, chemically balanced.

Enzymes curated in Swiss-Prot (1 proteins, 1 organisms):
- Tanacetum cinerariifolium (Dalmatian daisy) (Chrysanthemum cinerariifolium): GLIP, GDSL lipase (H6U1I8; physiological direction left-to-right; experimental; PMID:22385412)

Literature: PMID:22385412
